Glycogen biosynthesis in Mycobacterium sp. (strain JLS)

Class: Glycan biosynthesis

Member: 1,4-alpha-glucan branching enzyme GlgB, gene glgB (Mjls_3847), UniProt A3Q396, EC 2.4.1.18
  Transfers a segment of a (1->4)-alpha-D-glucan chain to a primary hydroxy group in a similar glucan chain.
  Evidence for the pathway: by sequence model
Member: Maltokinase, gene mak (Mjls_5500), UniProt A3Q7Y6, EC 2.7.1.175
  D-maltose + ATP = alpha-maltose 1-phosphate + ADP + H(+) [RHEA:31915]
  Function: Catalyzes the ATP-dependent phosphorylation of maltose to maltose 1-phosphate. Is involved in a branched alpha-glucan biosynthetic pathway from trehalose, together with TreS, GlgE and GlgB (By similarity).
